Pathway figure: Proposed mechanisms of the cytoprotective effect of tyrosol on I/R-caused mortality in H9c2 cardiomyocytes
Paper: Tyrosol Prevents Ischemia/Reperfusion-Induced Cardiac Injury in H9c2 Cells: Involvement of ROS, Hsp70, JNK and ERK, and Apoptosis. Liwei Sun, et al. Molecules. 2015 Mar;20(3):3758-3775. PMC6272375, Figure 7
Automatic matches of the figure's words to Homo sapiens gene names (unchecked): BAX, MAPK9, MAPK3, EIF2AK3, MAPK1, MAPK10, BCL2, MAPK8

Caption: Proposed mechanisms of the cytoprotective effect of tyrosol on I/R-caused mortality in H9c2 cardiomyocytes. Tyrosol protect cardiomyocytes against I/R-caused mortality, at least partially, by inhibition of ROS accumulation, Hsp70-mediated prohibition of JNK and ERK signaling pathway and caspase-8 activation, and restoration of Bcl-2/Bax ratio.
